A glycan

Properties:
  Mass: 586.5
  Composition: (Gal)1 (GalNAc)2

Classification:
  Glycan epitopes [br08111.html]

The glycan described above: Forssman trisaccharide
KEGG glycan G01055
Also called: (Gal)1 (GalNAc)2

Cross-references:
  CCSD
  :
  4832
  12816
  12817
  22670
  27688
  30371
  31089
  50730
  50750
  GlyTouCan:
  G68607SL
  JCGGDB:
  JCGG-STR008479
